Dyphylline (USP)
KEGG drug D00691
Also called: Diprophylline (JAN/INN); Lufyllin (TN)

Properties:
* Formula: C10H14N4O4
* Exact mass: 254.1015
* Mol weight: 254.24

Efficacy:
* Bronchodilator, Cardiotonic, Phosphodiesterase inhibitor

Pathways of the targets:
* cAMP signaling pathway (hsa04024)
* Neuroactive ligand-receptor interaction (hsa04080)
* Vascular smooth muscle contraction (hsa04270)

Class:
* Respiratory system agent
* DG01616  Xanthine derivative
* DG01609  Xanthine-type bronchodilator

Classification:
* Anatomical Therapeutic Chemical (ATC) classification > R RESPIRATORY SYSTEM > R03 DRUGS FOR OBSTRUCTIVE AIRWAY DISEASES > R03D OTHER SYSTEMIC DRUGS FOR OBSTRUCTIVE AIRWAY DISEASES > R03DA Xanthines > R03DA01 Diprophylline
* Therapeutic category of drugs in Japan > 2  Agents affecting individual organs > 21  Cardiovascular agents > 211  Cardiotonics > 2115  Caffeines
* Classification of Japanese OTC drugs > Agents for respiratory organs > 26 Antitussives and expectorants
* Risk category of Japanese OTC drugs > Second-class OTC drugs > Inorganic and organic chemicals > Diprophylline
* Drug groups > Respiratory system agent > DG01616  Xanthine derivative > DG01609  Xanthine-type bronchodilator
* Target-based classification of drugs > G Protein-coupled receptors > Rhodopsin family > Adenosine > ADORA1
* Target-based classification of drugs > G Protein-coupled receptors > Rhodopsin family > Adenosine > ADORA2B
* Target-based classification of drugs > Enzymes > Hydrolases (EC3) > Phosphodiesterases > PDE

Comment:
* Xanthine derivative
* Same as: C07819
* Therapeutic category: 2115
* ATC code: R03DA01
* Product: D00691<JP>
* Product (mixture): D04259<JP> D04261<JP> D04342<JP> D08695<JP>

Cross-references:
* CAS: 479-18-5
* PubChem: 7847757
* ChEBI: 4728
* LigandBox: D00691
* J-GLOBAL: J2.054K
